Kinetic measurements of one enzymatic reaction
Methanosarcina barkeri: formaldehyde dismutase (EC 1.2.98.1). Source: Purification and characterization of an alcohol:N,N-dimethyl-4-nitrosoaniline oxidoreductase from the methanogen Methanosarcina barkeri DSM 804 strain Fusaro (PMID 9342243).
  forward direction; rate law Substrate inhibition; pH 7.5; Km(Propanal) 0.0897 M, Ki(Propanal) 0.17 M, concentration(unknown compound) 0.005 mg/ml

Reaction: H2O + 2 Propanal <-> Propanoate + 1-Propanol (SABIO-RK)
MetaNetX Reaction: MNXR131649